Target: ABHD17B
Organism: Homo sapiens
Identifier: Q5VST6
Protein name: Alpha/beta hydrolase domain-containing protein 17B

Regulation collected from pathway and interaction resources:
FOXP3 (Forkhead box protein P3) regulates transcription of ABHD17B [HTRIdb; PMID 20554955]

Intercellular roles and location: intracellular, plasma membrane